PIP5KL1, phosphatidylinositol-4-phosphate 5-kinase-like 1 (Homo sapiens)
============================================================

Lipid-related gene in the LIPID MAPS Proteome Database (LMP006776). Gene ID 138429. UniProt Q5T9C9.

Synonyms: PIPKH; bA203J24.5
Alternate names: phosphatidylinositol 4-phosphate 5-kinase-like protein 1; PI(4)P 5-kinase-like protein 1; ptdIns(4)P-5-kinase-like protein 1; phosphatidylinositol phosphate kinase homolog; phosphatidylinositol-4-phosphate 5-kinase-like protein 1
Map Location: 9q34.11
EC Number: 2.7.1.68
Summary: PIP5KL1 is a phosphoinositide kinase-like protein that lacks intrinsic lipid kinase activity but associates with type I PIPKs (see PIP5K1A; MIM 603275) and may play a role in localization of PIPK activity (Chang et al., 2004 [PubMed 14701839]).[supplied by OMIM, Jun 2009]
Catalytic Activity: ATP + 1-phosphatidyl-1D-myo-inositol 4- phosphate = ADP + 1-phosphatidyl-1D-myo-inositol 4,5-bisphosphate.
Function: May act as a scaffold to localize and regulate type I PI(4)P 5-kinases to specific compartments within the cell, where they generate PI(4,5)P2 for actin nucleation, signaling and scaffold protein recruitment and conversion to PI(3,4,5)P3.
Similarity: Contains 1 PIPK domain. {ECO
Subcellular Location: Cytoplasm. Membrane. Note=Localized to large cytoplasmic vesicular structures.
Subunit: Heterodimerizes with other type I phosphatidylinositol 4- phosphate 5-kinase.
KEGG pathways: Endocytosis
BioCyc pathways: 3-phosphoinositide biosynthesis; D-myo-inositol (1,4,5)-trisphosphate biosynthesis
GO function: 1-phosphatidylinositol-4-phosphate 5-kinase activity (IEA); ATP binding (IEA)
GO component: cell projection (IEA); cytoplasm (IEA); membrane (IEA)
Domains: Phosphatidylinositol-4-phosphate 5-kinase; Phosphatidylinositol-4-phosphate 5-kinase, C-terminal; Phosphatidylinositol-4-phosphate 5-kinase, N-terminal domain; Phosphatidylinositol-4-phosphate 5-kinase, core